Immt (MGI:MGI:1923864)
Organism: Mus musculus
Type: Gene Ontology causal activity model

Annotated activities:
- Immt acts causally upstream of or within mitochondrial calcium ion homeostasis (occurs in neuron) [mutant phenotype: PMID 20880836]
Other statements:
- Immt (located in mitochondrial intermembrane space) [direct assay: PMID 28376086]
- Immt (located in mitochondrion (part of brain)) [high throughput direct assay: PMID 14651853]
- Immt (located in mitochondrion (part of heart)) [high throughput direct assay: PMID 14651853]
- Immt (located in mitochondrion (part of liver)) [high throughput direct assay: PMID 14651853]
- Immt (located in mitochondrion (part of metanephros)) [high throughput direct assay: PMID 14651853]
- Immt (located in mitochondrion (part of neuron)) [direct assay: PMID 20880836]
- Immt (located in mitochondrion) [high throughput direct assay: PMID 18614015]